# ContactinAssProt;Other_receptors
Organism: Homo sapiens
Source: Surfaceome, subclasses

Members (6):
1. CNTNAP1, CNTNAP2, CNTNAP3, CNTNAP3B, CNTNAP4, CNTNAP5